Organism: Xenopus laevis

Steps in order:

1. Binding
Equation: XGrg-4 (tle4.S) + XTcf-3 (tcf7l1.L) -> XGrg-4:XTcf-3
Takes place in: nucleus
Where:
  XGrg-4:XTcf-3 = complex of XGrg-4 (tle4.S), XTcf-3 (tcf7l1.L)
Evidence (PubMed): 9783587
Followed by: step 2

2. Binding
Equation: Siamois gene + XGrg-4:XTcf-3 -> XGrg-4:XTcf-3 and DNA
Takes place in: nucleus
Where:
  Siamois gene = complex of coding region of Siamois (IMR_0001829) (DNA), promoter of Siamois (IMR_0001830) (DNA)
  XGrg-4:XTcf-3 and DNA = complex of XGrg-4:XTcf-3, Siamois gene
Evidence (PubMed): 9783587

Participating genes (sub-pathways included) (6): apc.L, axin1.L, ctnnb1.L, gsk3b.L, tcf7l1.L, tle4.S
Homo sapiens genes: BTRC, CUL1, IMR_0000971, IMR_0001829, IMR_0001830, SKP1

Pathway: Signaling without Wnt (Xenopus) ( Xenopus axis formation Wnt signaling pathway Diagram )
INOH (Pathway Commons 12) P248

Child pathways:
- Beta catenin degradation signaling (Xenopus) ( Xenopus axis formation Wnt signaling pathway Diagram )

Evidence (PubMed): 15473860